Candidate Homo sapiens genes, from OCR of the figure and alias matching: PART1, TH, ADO

Caption: WormPaths provides easy to navigate C. elegans-specific maps. (A) Pantothenate and CoA biosynthesis metabolism map in KEGG. Green boxes indicate enzymes found in C. elegans. (B) Pantothenate and CoA biosynthesis map in WormPaths.
Paper: WormPaths: Caenorhabditis elegans metabolic pathway annotation and visualization. Melissa D Walker, et al. Genetics. 2021 Sep;219(1):iyab089. PMC8864737, F3
Pathway figure: WormPaths: Caenorhabditis elegans metabolic pathway annotation and visualization
